Curated chemical-gene interactions, Comparative Toxicogenomics Database
Organism: organism not stated

Interactions in context:
- 1-hydroxypyrene affects the reaction [the compound affects the reaction [UGT3A2 protein affects the metabolism of Polycyclic Aromatic Hydrocarbons]] (PMID 32993298)
- the compound affects the reaction [UGT3A2 protein affects the metabolism of Polycyclic Aromatic Hydrocarbons] (PMID 32993298)

Compound: Uridine Diphosphate Glucose (MeSH D014532)
